Overview of the IDO metabolic pathway
Targeting the IDO1 pathway in cancer: from bench to bedside. Ming Liu, et al. J Hematol Oncol. 2018;11:100. PMC6090955, F1

Overview of the IDO metabolic pathway. Approximately 95% of L-tryptophan (Trp) is catabolized into kynurenine (Kyn) through three rate-limiting enzymes: tryptophan 2,3-dioxygenase (TDO) in the liver and indoleamine 2, 3-dioxygenase 1/2 (IDO1/2) in peripheral tissues. Kyn is converted to 3-hydroxykynurenine (3-HK) by kynurenine 3-monooxygenase (KMO), to anthranilic acid (AA) by kynureninase (KYNase), or to kynurenic acid (KYNA) by kynurenine aminotransferase (KAT). Next, catalyzed by KYNase, 3-HK is converted to 3-hydroxyanthranilic acid (3-HAA), which is further converted to quinolinic acid (QA), picolinic acid, nicotinamide adenine dinucleotide (NAD+), and other molecules

Text mining of the figure suggests these Homo sapiens genes: IDO2, IDO1, ID2, KMO
